Organism: Homo sapiens (Human)

Member: Cytochrome P450 2D6, gene CYP2D6, UniProt P10635, EC 1.14.14.-
  (5Z,8Z,11Z,14Z)-eicosatetraenoate + reduced [NADPH--hemoprotein reductase] + O2 => (8R,9S)-epoxy-(5Z,11Z,14Z)-eicosatrienoate + oxidized [NADPH--hemoprotein reductase] + H2O + H(+) [RHEA:49884] PMID:20972997
  (5Z,8Z,11Z,14Z)-eicosatetraenoate + reduced [NADPH--hemoprotein reductase] + O2 => (11R,12S)-epoxy-(5Z,8Z,14Z)-eicosatrienoate + oxidized [NADPH--hemoprotein reductase] + H2O + H(+) [RHEA:49880] PMID:20972997
  (5Z,8Z,11Z,14Z)-eicosatetraenoate + reduced [NADPH--hemoprotein reductase] + O2 => (14S,15R)-epoxy-(5Z,8Z,11Z)-eicosatrienoate + oxidized [NADPH--hemoprotein reductase] + H2O + H(+) [RHEA:49856] PMID:19965576, PMID:20972997
  N-(5Z,8Z,11Z,14Z-eicosatetraenoyl)-ethanolamine + reduced [NADPH--hemoprotein reductase] + O2 => N-(8,9-epoxy-5Z,11Z,14Z-eicosatrienoyl)-ethanolamine + oxidized [NADPH--hemoprotein reductase] + H2O + H(+) [RHEA:53140] PMID:18698000, PMID:21289075
  N-(5Z,8Z,11Z,14Z-eicosatetraenoyl)-ethanolamine + reduced [NADPH--hemoprotein reductase] + O2 => N-(11,12-epoxy-5Z,8Z,14Z-eicosatrienoyl)-ethanolamine + oxidized [NADPH--hemoprotein reductase] + H2O + H(+) [RHEA:53144] PMID:18698000, PMID:21289075
  N-(5Z,8Z,11Z,14Z-eicosatetraenoyl)-ethanolamine + reduced [NADPH--hemoprotein reductase] + O2 => N-(14,15-epoxy-5Z,8Z,11Z-eicosatrienoyl)-ethanolamine + oxidized [NADPH--hemoprotein reductase] + H2O + H(+) [RHEA:53148] PMID:18698000, PMID:21289075
  N-(5Z,8Z,11Z,14Z-eicosatetraenoyl)-ethanolamine + reduced [NADPH--hemoprotein reductase] + O2 => N-(20-hydroxy-5Z,8Z,11Z,14Z-eicosatetraenoyl)-ethanolamine + oxidized [NADPH--hemoprotein reductase] + H2O + H(+) [RHEA:53152] PMID:18698000, PMID:21289075
  (5Z,8Z,11Z,14Z,17Z)-eicosapentaenoate + reduced [NADPH--hemoprotein reductase] + O2 => (17S,18R)-epoxy-(5Z,8Z,11Z,14Z)-eicosatetraenoate + oxidized [NADPH--hemoprotein reductase] + H2O + H(+) [RHEA:39783] PMID:19965576
  (4Z,7Z,10Z,13Z,16Z,19Z)-docosahexaenoate + reduced [NADPH--hemoprotein reductase] + O2 => (19R,20S)-epoxy-(4Z,7Z,10Z,13Z,16Z)-docosapentaenoate + oxidized [NADPH--hemoprotein reductase] + H2O + H(+) [RHEA:52120] PMID:19965576
  (4Z,7Z,10Z,13Z,16Z,19Z)-docosahexaenoate + reduced [NADPH--hemoprotein reductase] + O2 => (19S,20R)-epoxy-(4Z,7Z,10Z,13Z,16Z)-docosapentaenoate + oxidized [NADPH--hemoprotein reductase] + H2O + H(+) [RHEA:52124] PMID:19965576
  cholesterol + reduced [NADPH--hemoprotein reductase] + O2 => 25-hydroxycholesterol + oxidized [NADPH--hemoprotein reductase] + H2O + H(+) [RHEA:50256] PMID:21576599
  all-trans-retinol + reduced [NADPH--hemoprotein reductase] + O2 => all-trans-retinal + oxidized [NADPH--hemoprotein reductase] + 2 H2O + H(+) [RHEA:42092] PMID:10681376
  Cofactors: heme
  Location: Endoplasmic reticulum membrane; Peripheral membrane protein. Microsome membrane; Peripheral membrane protein
  Function: A cytochrome P450 monooxygenase involved in the metabolism of fatty acids, steroids and retinoids (PubMed:18698000, PubMed:19965576, PubMed:20972997, PubMed:21289075, PubMed:21576599). Mechanistically, uses molecular oxygen inserting one oxygen atom into a substrate, and reducing the second into a water molecule, with two electrons provided by NADPH via cytochrome P450 reductase (NADPH--hemoprotein reductase) (PubMed:18698000, PubMed:19965576, PubMed:20972997, PubMed:21289075, PubMed:21576599). Catalyzes the epoxidation of double bonds of polyunsaturated fatty acids (PUFA) (PubMed:19965576, PubMed:20972997). Metabolizes endocannabinoid arachidonoylethanolamide (anandamide) to 20-hydroxyeicosatetraenoic acid ethanolamide (20-HETE-EA) and 8,9-, 11,12-, and 14,15-epoxyeicosatrienoic acid ethanolamides (EpETrE-EAs), potentially modulating endocannabinoid system signaling (PubMed:18698000, PubMed:21289075). Catalyzes the hydroxylation of carbon-hydrogen bonds. Metabolizes cholesterol toward 25-hydroxycholesterol, a physiological regulator of cellular cholesterol homeostasis (PubMed:21576599). Catalyzes the oxidative transformations of all-trans retinol to all-trans retinal, a precursor for the active form all-trans-retinoic acid (PubMed:10681376). Also involved in the oxidative metabolism of drugs such as antiarrhythmics, adrenoceptor antagonists, and tricyclic antidepressants.
  Evidence for the pathway: experimental (PMID:10681376)
Member: Cytochrome P450 3A4, gene CYP3A4, UniProt P08684, EC 1.14.14.1, 1.14.14.56, 1.14.14.73, 1.14.14.55
  an organic molecule + reduced [NADPH--hemoprotein reductase] + O2 => an alcohol + oxidized [NADPH--hemoprotein reductase] + H2O + H(+) [RHEA:17149] PMID:11555828, PMID:12865317, PMID:2732228, PMID:9435160
  17beta-estradiol + reduced [NADPH--hemoprotein reductase] + O2 => 2-hydroxy-17beta-estradiol + oxidized [NADPH--hemoprotein reductase] + H2O + H(+) [RHEA:47212] PMID:11555828, PMID:12865317
  17beta-estradiol + reduced [NADPH--hemoprotein reductase] + O2 => 4-hydroxy-17beta-estradiol + oxidized [NADPH--hemoprotein reductase] + H2O + H(+) [RHEA:47280] PMID:12865317
  17beta-estradiol + reduced [NADPH--hemoprotein reductase] + O2 => 16alpha,17beta-estriol + oxidized [NADPH--hemoprotein reductase] + H2O + H(+) [RHEA:47332] PMID:12865317, PMID:14559847
  17beta-estradiol + reduced [NADPH--hemoprotein reductase] + O2 => 16beta,17beta-estriol + oxidized [NADPH--hemoprotein reductase] + H2O + H(+) [RHEA:47336] PMID:12865317
  estrone + reduced [NADPH--hemoprotein reductase] + O2 => 2-hydroxyestrone + oxidized [NADPH--hemoprotein reductase] + H2O + H(+) [RHEA:47208] PMID:12865317
  estrone + reduced [NADPH--hemoprotein reductase] + O2 => 4-hydroxyestrone + oxidized [NADPH--hemoprotein reductase] + H2O + H(+) [RHEA:47292] PMID:12865317
  estrone + reduced [NADPH--hemoprotein reductase] + O2 => 16alpha-hydroxyestrone + oxidized [NADPH--hemoprotein reductase] + H2O + H(+) [RHEA:47204] PMID:12865317, PMID:14559847
  testosterone + reduced [NADPH--hemoprotein reductase] + O2 => 1beta-hydroxytestosterone + oxidized [NADPH--hemoprotein reductase] + H2O + H(+) [RHEA:53260] PMID:15373842
  testosterone + reduced [NADPH--hemoprotein reductase] + O2 => 2beta-hydroxytestosterone + oxidized [NADPH--hemoprotein reductase] + H2O + H(+) [RHEA:53264] PMID:15373842
  testosterone + reduced [NADPH--hemoprotein reductase] + O2 => 6beta,17beta-dihydroxyandrost-4-en-3-one + oxidized [NADPH--hemoprotein reductase] + H2O + H(+) [RHEA:46296] PMID:15764715, PMID:20702771, PMID:2732228
  testosterone + reduced [NADPH--hemoprotein reductase] + O2 => 11beta,17beta-dihydroxyandrost-4-ene-3-one + oxidized [NADPH--hemoprotein reductase] + H2O + H(+) [RHEA:53444] PMID:15764715
  17beta-hydroxy-5alpha-androstan-3-one + reduced [NADPH--hemoprotein reductase] + O2 => 17beta,18-dihydroxy-3-oxo-5alpha-androstanone + oxidized [NADPH--hemoprotein reductase] + H2O + H(+) [RHEA:53212] PMID:22773874
  17beta-hydroxy-5alpha-androstan-3-one + reduced [NADPH--hemoprotein reductase] + O2 => 17beta,19-dihydroxy-3-oxo-5alpha-androstanone + oxidized [NADPH--hemoprotein reductase] + H2O + H(+) [RHEA:53200] PMID:22773874
  androst-4-ene-3,17-dione + reduced [NADPH--hemoprotein reductase] + O2 => 6beta-hydroxyandrost-4-ene-3,17-dione + oxidized [NADPH--hemoprotein reductase] + H2O + H(+) [RHEA:47256] PMID:2732228
  progesterone + reduced [NADPH--hemoprotein reductase] + O2 => 6beta-hydroxyprogesterone + oxidized [NADPH--hemoprotein reductase] + H2O + H(+) [RHEA:47252] PMID:2732228
  progesterone + reduced [NADPH--hemoprotein reductase] + O2 => 16alpha-hydroxyprogesterone + oxidized [NADPH--hemoprotein reductase] + H2O + H(+) [RHEA:47260] PMID:2732228
  cortisone + reduced [NADPH--hemoprotein reductase] + O2 => 6beta-hydroxycortisone + oxidized [NADPH--hemoprotein reductase] + H2O + H(+) [RHEA:55832] PMID:21490593
  cortisol + reduced [NADPH--hemoprotein reductase] + O2 => 6beta-hydroxycortisol + oxidized [NADPH--hemoprotein reductase] + H2O + H(+) [RHEA:55828] PMID:21490593
  cholesterol + reduced [NADPH--hemoprotein reductase] + O2 => 25-hydroxycholesterol + oxidized [NADPH--hemoprotein reductase] + H2O + H(+) [RHEA:50256] PMID:21576599
  cholesterol + reduced [NADPH--hemoprotein reductase] + O2 => 4beta-hydroxycholesterol + oxidized [NADPH--hemoprotein reductase] + H2O + H(+) [RHEA:46128] PMID:21576599
  cholesterol + reduced [NADPH--hemoprotein reductase] + O2 => (22R)-hydroxycholesterol + oxidized [NADPH--hemoprotein reductase] + H2O + H(+) [RHEA:46140] PMID:21576599
  cholesterol + reduced [NADPH--hemoprotein reductase] + O2 => (24R)-hydroxycholesterol + oxidized [NADPH--hemoprotein reductase] + H2O + H(+) [RHEA:46144] PMID:21576599
  cholesterol + reduced [NADPH--hemoprotein reductase] + O2 => 26-hydroxycholesterol + oxidized [NADPH--hemoprotein reductase] + H2O + H(+) [RHEA:50264] PMID:21576599
  (9Z,12Z)-octadecadienoate + reduced [NADPH--hemoprotein reductase] + O2 => 11-hydroxy-(9Z,12Z)-octadecadienoate + oxidized [NADPH--hemoprotein reductase] + H2O + H(+) [RHEA:52284] PMID:9435160
  (5Z,8Z,11Z,14Z)-eicosatetraenoate + reduced [NADPH--hemoprotein reductase] + O2 => 7-hydroxy-(5Z,8Z,11Z,14Z)-eicosatetraenoate + oxidized [NADPH--hemoprotein reductase] + H2O + H(+) [RHEA:52288] PMID:9435160
  (5Z,8Z,11Z,14Z)-eicosatetraenoate + reduced [NADPH--hemoprotein reductase] + O2 => 10-hydroxy-(5Z,8Z,11Z,14Z)-eicosatetraenoate + oxidized [NADPH--hemoprotein reductase] + H2O + H(+) [RHEA:52296] PMID:9435160
  (5Z,8Z,11Z,14Z)-eicosatetraenoate + reduced [NADPH--hemoprotein reductase] + O2 => 13-hydroxy-(5Z,8Z,11Z,14Z)-eicosatetraenoate + oxidized [NADPH--hemoprotein reductase] + H2O + H(+) [RHEA:52292] PMID:9435160
  (5Z,8Z,11Z,14Z)-eicosatetraenoate + reduced [NADPH--hemoprotein reductase] + O2 => (14R,15S)-epoxy-(5Z,8Z,11Z)-eicosatrienoate + oxidized [NADPH--hemoprotein reductase] + H2O + H(+) [RHEA:49860] PMID:19965576
  (5Z,8Z,11Z,14Z)-eicosatetraenoate + reduced [NADPH--hemoprotein reductase] + O2 => (14S,15R)-epoxy-(5Z,8Z,11Z)-eicosatrienoate + oxidized [NADPH--hemoprotein reductase] + H2O + H(+) [RHEA:49856] PMID:19965576
  (5Z,8Z,11Z,14Z,17Z)-eicosapentaenoate + reduced [NADPH--hemoprotein reductase] + O2 => (17R,18S)-epoxy-(5Z,8Z,11Z,14Z)-eicosatetraenoate + oxidized [NADPH--hemoprotein reductase] + H2O + H(+) [RHEA:39779] PMID:19965576
  (4Z,7Z,10Z,13Z,16Z,19Z)-docosahexaenoate + reduced [NADPH--hemoprotein reductase] + O2 => (19R,20S)-epoxy-(4Z,7Z,10Z,13Z,16Z)-docosapentaenoate + oxidized [NADPH--hemoprotein reductase] + H2O + H(+) [RHEA:52120] PMID:19965576
  (4Z,7Z,10Z,13Z,16Z,19Z)-docosahexaenoate + reduced [NADPH--hemoprotein reductase] + O2 => (19S,20R)-epoxy-(4Z,7Z,10Z,13Z,16Z)-docosapentaenoate + oxidized [NADPH--hemoprotein reductase] + H2O + H(+) [RHEA:52124] PMID:19965576
  N-(5Z,8Z,11Z,14Z-eicosatetraenoyl)-ethanolamine + reduced [NADPH--hemoprotein reductase] + O2 => N-(8,9-epoxy-5Z,11Z,14Z-eicosatrienoyl)-ethanolamine + oxidized [NADPH--hemoprotein reductase] + H2O + H(+) [RHEA:53140] PMID:20702771
  N-(5Z,8Z,11Z,14Z-eicosatetraenoyl)-ethanolamine + reduced [NADPH--hemoprotein reductase] + O2 => N-(11,12-epoxy-5Z,8Z,14Z-eicosatrienoyl)-ethanolamine + oxidized [NADPH--hemoprotein reductase] + H2O + H(+) [RHEA:53144] PMID:20702771
  N-(5Z,8Z,11Z,14Z-eicosatetraenoyl)-ethanolamine + reduced [NADPH--hemoprotein reductase] + O2 => N-(14,15-epoxy-5Z,8Z,11Z-eicosatrienoyl)-ethanolamine + oxidized [NADPH--hemoprotein reductase] + H2O + H(+) [RHEA:53148] PMID:20702771
  all-trans-retinol + reduced [NADPH--hemoprotein reductase] + O2 => all-trans-retinal + oxidized [NADPH--hemoprotein reductase] + 2 H2O + H(+) [RHEA:42092] PMID:10681376
  all-trans-retinoate + reduced [NADPH--hemoprotein reductase] + O2 => all-trans-4-hydroxyretinoate + oxidized [NADPH--hemoprotein reductase] + H2O + H(+) [RHEA:51984] PMID:11093772
  quinine + reduced [NADPH--hemoprotein reductase] + O2 = 3-hydroxyquinine + oxidized [NADPH--hemoprotein reductase] + H2O + H(+) [RHEA:20149] PMID:8968357
  fenbendazole + reduced [NADPH--hemoprotein reductase] + O2 = fenbendazole S-oxide + oxidized [NADPH--hemoprotein reductase] + H2O + H(+) [RHEA:55928] PMID:10759686
  albendazole + reduced [NADPH--hemoprotein reductase] + O2 = albendazole S-oxide + oxidized [NADPH--hemoprotein reductase] + H2O + H(+) [RHEA:55924] PMID:10759686
  1,8-cineole + reduced [NADPH--hemoprotein reductase] + O2 = 2-exo-hydroxy-1,8-cineole + oxidized [NADPH--hemoprotein reductase] + H2O + H(+) [RHEA:32895] PMID:11159812
  1,4-cineole + reduced [NADPH--hemoprotein reductase] + O2 = 2-exo-hydroxy-1,4-cineole + oxidized [NADPH--hemoprotein reductase] + H2O + H(+) [RHEA:49160] PMID:11695850
  Cofactors: heme
  Regulation: Activated by cytochrome b5.
  Location: Endoplasmic reticulum membrane; Single-pass membrane protein. Microsome membrane; Single-pass membrane protein
  Function: A cytochrome P450 monooxygenase involved in the metabolism of sterols, steroid hormones, retinoids and fatty acids (PubMed:10681376, PubMed:11093772, PubMed:11555828, PubMed:12865317, PubMed:14559847, PubMed:15373842, PubMed:15764715, PubMed:19965576, PubMed:20702771, PubMed:21490593, PubMed:21576599). Mechanistically, uses molecular oxygen inserting one oxygen atom into a substrate, and reducing the second into a water molecule, with two electrons provided by NADPH via cytochrome P450 reductase (NADPH--hemoprotein reductase). Catalyzes the hydroxylation of carbon-hydrogen bonds (PubMed:12865317, PubMed:14559847, PubMed:15373842, PubMed:15764715, PubMed:21490593, PubMed:21576599, PubMed:2732228). Exhibits high catalytic activity for the formation of hydroxyestrogens from estrone (E1) and 17beta-estradiol (E2), namely 2-hydroxy E1 and E2, as well as D-ring hydroxylated E1 and E2 at the C-16 position (PubMed:11555828, PubMed:12865317, PubMed:14559847). Plays a role in the metabolism of androgens, particularly in oxidative deactivation of testosterone (PubMed:15373842, PubMed:15764715, PubMed:22773874, PubMed:2732228). Metabolizes testosterone to less biologically active 2beta- and 6beta-hydroxytestosterones (PubMed:15373842, PubMed:15764715, PubMed:2732228). Contributes to the formation of hydroxycholesterols (oxysterols), particularly A-ring hydroxylated cholesterol at the C-4beta position, and side chain hydroxylated cholesterol at the C-25 position, likely contributing to cholesterol degradation and bile acid biosynthesis (PubMed:21576599). Catalyzes bisallylic hydroxylation of polyunsaturated fatty acids (PUFA) (PubMed:9435160). Catalyzes the epoxidation of double bonds of PUFA with a preference for the last double bond (PubMed:19965576). Metabolizes endocannabinoid arachidonoylethanolamide (anandamide) to 8,9-, 11,12-, and 14,15-epoxyeicosatrienoic acid ethanolamides (EpETrE-EAs), potentially modulating endocannabinoid system signaling (PubMed:20702771). Plays a role in the metabolism of retinoids. Displays high catalytic activity for oxidation of all-trans-retinol to all-trans-retinal, a rate-limiting step for the biosynthesis of all-trans-retinoic acid (atRA) (PubMed:10681376). Further metabolizes atRA toward 4-hydroxyretinoate and may play a role in hepatic atRA clearance (PubMed:11093772). Responsible for oxidative metabolism of xenobiotics. Acts as a 2-exo-monooxygenase for plant lipid 1,8-cineole (eucalyptol) (PubMed:11159812). Metabolizes the majority of the administered drugs. Catalyzes sulfoxidation of the anthelmintics albendazole and fenbendazole (PubMed:10759686). Hydroxylates antimalarial drug quinine (PubMed:8968357). Acts as a 1,4-cineole 2-exo-monooxygenase (PubMed:11695850). Also involved in vitamin D catabolism and calcium homeostasis. Catalyzes the inactivation of the active hormone calcitriol (1-alpha,25-dihydroxyvitamin D(3)) (PubMed:29461981).
  Evidence for the pathway: experimental (PMID:10681376)
Member: Cytochrome P450 3A5, gene CYP3A5, UniProt P20815, EC 1.14.14.1
  an organic molecule + reduced [NADPH--hemoprotein reductase] + O2 => an alcohol + oxidized [NADPH--hemoprotein reductase] + H2O + H(+) [RHEA:17149] PMID:11093772, PMID:12865317, PMID:2732228
  17beta-estradiol + reduced [NADPH--hemoprotein reductase] + O2 => 2-hydroxy-17beta-estradiol + oxidized [NADPH--hemoprotein reductase] + H2O + H(+) [RHEA:47212] PMID:12865317
  17beta-estradiol + reduced [NADPH--hemoprotein reductase] + O2 => 4-hydroxy-17beta-estradiol + oxidized [NADPH--hemoprotein reductase] + H2O + H(+) [RHEA:47280] PMID:12865317
  estrone + reduced [NADPH--hemoprotein reductase] + O2 => 2-hydroxyestrone + oxidized [NADPH--hemoprotein reductase] + H2O + H(+) [RHEA:47208] PMID:12865317
  estrone + reduced [NADPH--hemoprotein reductase] + O2 => 4-hydroxyestrone + oxidized [NADPH--hemoprotein reductase] + H2O + H(+) [RHEA:47292] PMID:12865317
  testosterone + reduced [NADPH--hemoprotein reductase] + O2 => 6beta,17beta-dihydroxyandrost-4-en-3-one + oxidized [NADPH--hemoprotein reductase] + H2O + H(+) [RHEA:46296] PMID:2732228
  androst-4-ene-3,17-dione + reduced [NADPH--hemoprotein reductase] + O2 => 6beta-hydroxyandrost-4-ene-3,17-dione + oxidized [NADPH--hemoprotein reductase] + H2O + H(+) [RHEA:47256] PMID:2732228
  progesterone + reduced [NADPH--hemoprotein reductase] + O2 => 6beta-hydroxyprogesterone + oxidized [NADPH--hemoprotein reductase] + H2O + H(+) [RHEA:47252] PMID:2732228
  all-trans-retinol + reduced [NADPH--hemoprotein reductase] + O2 => all-trans-retinal + oxidized [NADPH--hemoprotein reductase] + 2 H2O + H(+) [RHEA:42092] PMID:10681376
  all-trans-retinoate + reduced [NADPH--hemoprotein reductase] + O2 => all-trans-4-hydroxyretinoate + oxidized [NADPH--hemoprotein reductase] + H2O + H(+) [RHEA:51984] PMID:11093772
  Cofactors: heme
  Location: Endoplasmic reticulum membrane; Peripheral membrane protein. Microsome membrane; Peripheral membrane protein
  Evidence for the pathway: experimental (PMID:10681376)
Member: Cytochrome P450 3A7, gene CYP3A7, UniProt P24462, EC 1.14.14.1
  an organic molecule + reduced [NADPH--hemoprotein reductase] + O2 => an alcohol + oxidized [NADPH--hemoprotein reductase] + H2O + H(+) [RHEA:17149] PMID:11093772, PMID:12865317, PMID:14559847
  3beta-hydroxyandrost-5-en-17-one + reduced [NADPH--hemoprotein reductase] + O2 => 3beta,16alpha-dihydroxy-androst-5-en-17-one + oxidized [NADPH--hemoprotein reductase] + H2O + H(+) [RHEA:47220] PMID:17178770, PMID:9555064
  dehydroepiandrosterone 3-sulfate + reduced [NADPH--hemoprotein reductase] + O2 => 16alpha-hydroxydehydroepiandrosterone 3-sulfate + oxidized [NADPH--hemoprotein reductase] + H2O + H(+) [RHEA:47224] PMID:17178770, PMID:9555064
  testosterone + reduced [NADPH--hemoprotein reductase] + O2 => 6beta,17beta-dihydroxyandrost-4-en-3-one + oxidized [NADPH--hemoprotein reductase] + H2O + H(+) [RHEA:46296] PMID:9555064
  estrone + reduced [NADPH--hemoprotein reductase] + O2 => 2-hydroxyestrone + oxidized [NADPH--hemoprotein reductase] + H2O + H(+) [RHEA:47208] PMID:12865317, PMID:14559847
  estrone + reduced [NADPH--hemoprotein reductase] + O2 => 4-hydroxyestrone + oxidized [NADPH--hemoprotein reductase] + H2O + H(+) [RHEA:47292] PMID:14559847
  estrone + reduced [NADPH--hemoprotein reductase] + O2 => 16alpha-hydroxyestrone + oxidized [NADPH--hemoprotein reductase] + H2O + H(+) [RHEA:47204] PMID:12865317, PMID:14559847
  17beta-estradiol + reduced [NADPH--hemoprotein reductase] + O2 => 2-hydroxy-17beta-estradiol + oxidized [NADPH--hemoprotein reductase] + H2O + H(+) [RHEA:47212] PMID:12865317, PMID:14559847
  17beta-estradiol + reduced [NADPH--hemoprotein reductase] + O2 => 6beta-hydroxyestradiol-17beta + oxidized [NADPH--hemoprotein reductase] + H2O + H(+) [RHEA:47216] PMID:12865317, PMID:14559847
  all-trans-retinoate + reduced [NADPH--hemoprotein reductase] + O2 => all-trans-4-hydroxyretinoate + oxidized [NADPH--hemoprotein reductase] + H2O + H(+) [RHEA:51984] PMID:11093772
  all-trans-retinoate + reduced [NADPH--hemoprotein reductase] + O2 => all-trans-18-hydroxyretinoate + oxidized [NADPH--hemoprotein reductase] + H2O + H(+) [RHEA:55856] PMID:11093772
  Cofactors: heme
  Location: Endoplasmic reticulum membrane; Peripheral membrane protein. Microsome membrane; Peripheral membrane protein
  Evidence for the pathway: experimental (PMID:11093772)
Member: Lecithin retinol acyltransferase, gene LRAT, UniProt O95237, EC 2.3.1.135
  all-trans-retinol--[retinol-binding protein] + a 1,2-diacyl-sn-glycero-3-phosphocholine => apo--[retinol-binding protein] + an all-trans-retinyl ester + a 2-acyl-sn-glycero-3-phosphocholine [RHEA:17469] PMID:10819989
  all-trans-retinol + 1,2-dihexadecanoyl-sn-glycero-3-phosphocholine => all-trans-retinyl hexadecanoate + 2-hexadecanoyl-sn-glycero-3-phosphocholine [RHEA:43904] PMID:10819989
  1,2-diheptanoyl-sn-glycero-3-phosphocholine + all-trans-retinol--[retinol-binding protein] => all-trans-retinyl heptanoate + 2-heptanoyl-sn-glycero-3-phosphocholine + apo--[retinol-binding protein] [RHEA:55320]
  1,2-dioctanoyl-sn-glycero-3-phosphocholine + all-trans-retinol--[retinol-binding protein] => 2-octanoyl-sn-glycero-3-phosphocholine + all-trans-retinyl octanoate + apo--[retinol-binding protein] [RHEA:56240]
  all-trans-retinol--[retinol-binding protein] + 1,2-dihexadecanoyl-sn-glycero-3-phosphocholine => apo--[retinol-binding protein] + all-trans-retinyl hexadecanoate + 2-hexadecanoyl-sn-glycero-3-phosphocholine [RHEA:56244]
  1,2-didodecanoyl-sn-glycero-3-phosphocholine + all-trans-retinol--[retinol-binding protein] => 2-dodecanoyl-sn-glycero-3-phosphocholine + all-trans-retinyl dodecanoate + apo--[retinol-binding protein] [RHEA:56248]
  Regulation: Inhibited by all-trans-retinyl alpha-bromoacetate and N-boc-L-biocytinyl-11-aminoundecane chloro-methyl ketone (BACMK).
  Location: Endoplasmic reticulum membrane; Single-pass membrane protein. Rough endoplasmic reticulum. Endosome, multivesicular body. Cytoplasm, perinuclear region
Member: Retinol dehydrogenase 10, gene RDH10, UniProt Q8IZV5, EC 1.1.1.300
  all-trans-retinol + NADP(+) = all-trans-retinal + NADPH + H(+) [RHEA:25033] PMID:12407145
  Location: Microsome membrane; Single-pass membrane protein. Endoplasmic reticulum membrane; Single-pass membrane protein
  Function: Retinol dehydrogenase with a clear preference for NADP. Converts all-trans-retinol to all-trans-retinal. Has no detectable activity towards 11-cis-retinol, 9-cis-retinol and 13-cis-retinol.
Member: Retinol dehydrogenase 11, gene RDH11, UniProt Q8TC12, EC 1.1.1.300
  all-trans-retinol + NADP(+) = all-trans-retinal + NADPH + H(+) [RHEA:25033] PMID:12036956, PMID:12226107, PMID:29410696
  11-cis-retinol + NADP(+) = 11-cis-retinal + NADPH + H(+) [RHEA:54912] PMID:12036956, PMID:12226107
  9-cis-retinol + NADP(+) = 9-cis-retinal + NADPH + H(+) [RHEA:54916] PMID:12036956, PMID:12226107
  13-cis-retinol + NADP(+) = 13-cis-retinal + NADPH + H(+) [RHEA:54920] PMID:12036956, PMID:12226107
  Regulation: SELENOF decreases the retinol dehydrogenase activity.
  Location: Endoplasmic reticulum membrane; Single-pass type II membrane protein
  Evidence for the pathway: experimental (PMID:12036956, PMID:12226107)
Member: Retinol dehydrogenase 12, gene RDH12, UniProt Q96NR8, EC 1.1.1.300
  all-trans-retinol + NADP(+) = all-trans-retinal + NADPH + H(+) [RHEA:25033] PMID:12226107, PMID:15865448
  11-cis-retinol + NADP(+) = 11-cis-retinal + NADPH + H(+) [RHEA:54912] PMID:12226107, PMID:15865448
  9-cis-retinol + NADP(+) = 9-cis-retinal + NADPH + H(+) [RHEA:54916] PMID:12226107, PMID:15865448
  a 4-hydroxynonen-1-ol + NADP(+) = a 4-hydroxynonenal + NADPH + H(+) [RHEA:58336] PMID:15865448
  (E)-non-2-en-1-ol + NADP(+) = (E)-non-2-enal + NADPH + H(+) [RHEA:58332] PMID:15865448
  (Z)-non-6-en-1-ol + NADP(+) = (Z)-non-6-enal + NADPH + H(+) [RHEA:58328] PMID:15865448
  nonan-1-ol + NADP(+) = nonanal + NADPH + H(+) [RHEA:58380] PMID:15865448
  Location: Endoplasmic reticulum membrane
  Evidence for the pathway: experimental (PMID:12226107)
Member: Retinol dehydrogenase 13, gene RDH13, UniProt Q8NBN7, EC 1.1.1.300
  all-trans-retinol + NADP(+) = all-trans-retinal + NADPH + H(+) [RHEA:25033] PMID:18039331
  Location: Mitochondrion inner membrane; Peripheral membrane protein
  Function: Retinol dehydrogenase with a clear preference for NADP. Oxidizes all-trans-retinol, but seems to reduce all-trans-retinal with much higher efficiency (PubMed:18039331). Has no activity toward steroids (PubMed:18039331).
  Evidence for the pathway: by similarity
Member: Retinol dehydrogenase 14, gene RDH14, UniProt Q9HBH5, EC 1.1.1.300
  all-trans-retinol + NADP(+) = all-trans-retinal + NADPH + H(+) [RHEA:25033] PMID:12435598
  9-cis-retinol + NADP(+) = 9-cis-retinal + NADPH + H(+) [RHEA:54916] PMID:12435598
  11-cis-retinol + NADP(+) = 11-cis-retinal + NADPH + H(+) [RHEA:54912]
  Function: Retinol dehydrogenase with a clear preference for NADP. Displays high activity towards 9-cis, 11-cis and all-trans-retinol. Shows a very weak activity towards 13-cis-retinol. Has no activity towards steroid.
  Evidence for the pathway: experimental (PMID:12435598)
Member: Retinol dehydrogenase 16, gene RDH16, UniProt O75452, EC 1.1.1.105, 1.1.1.209, 1.1.1.315, 1.1.1.53
  all-trans-retinol--[retinol-binding protein] + NAD(+) = all-trans-retinal--[retinol-binding protein] + NADH + H(+) [RHEA:48488] PMID:10329026, PMID:12534290, PMID:9677409
  all-trans-retinol + NAD(+) = all-trans-retinal + NADH + H(+) [RHEA:21284] PMID:10329026, PMID:9677409
  13-cis-retinol + NAD(+) = 13-cis-retinal + NADH + H(+) [RHEA:42056] PMID:9677409
  11-cis-retinol + NAD(+) = 11-cis-retinal + NADH + H(+) [RHEA:42060]
  9-cis-retinol + NAD(+) = 9-cis-retinal + NADH + H(+) [RHEA:42052]
  5alpha-androstane-3alpha,17beta-diol + NAD(+) = 17beta-hydroxy-5alpha-androstan-3-one + NADH + H(+) [RHEA:42004] PMID:10329026, PMID:9677409
  androsterone + NAD(+) = 5alpha-androstan-3,17-dione + NADH + H(+) [RHEA:20381] PMID:12534290, PMID:29541409, PMID:9677409
  Regulation: Inhibited by citral, perillyl alcohol, geraniol, farnesol and geranyl geraniol.
  Location: Microsome membrane. Endoplasmic reticulum membrane; Single-pass membrane protein
  Function: Oxidoreductase with a preference for NAD. Oxidizes all-trans-retinol, 9-cis-retinol, 11-cis-retinol and 13-cis-retinol to the corresponding aldehydes (PubMed:10329026, PubMed:12534290, PubMed:9677409). Has higher activity towards CRBP-bound retinol than with free retinol (PubMed:12534290). Also oxidizes 3-alpha-hydroxysteroids. Oxidizes androstanediol and androsterone to dihydrotestosterone and androstanedione. Can also catalyze the reverse reaction (PubMed:10329026, PubMed:29541409, PubMed:9677409).
  Evidence for the pathway: experimental (PMID:10329026, PMID:9677409)
Member: Retinol dehydrogenase 5, gene RDH5, UniProt Q92781, EC 1.1.1.209, 1.1.1.315, 1.1.1.53
  11-cis-retinol + NAD(+) = 11-cis-retinal + NADH + H(+) [RHEA:42060] PMID:10588954, PMID:11675386, PMID:9931293
  9-cis-retinol + NAD(+) = 9-cis-retinal + NADH + H(+) [RHEA:42052] PMID:9115228, PMID:9931293
  13-cis-retinol + NAD(+) = 13-cis-retinal + NADH + H(+) [RHEA:42056] PMID:9931293
  androsterone + NAD(+) = 5alpha-androstan-3,17-dione + NADH + H(+) [RHEA:20381] PMID:29541409, PMID:9931293
  5alpha-androstane-3alpha,17beta-diol + NAD(+) = 17beta-hydroxy-5alpha-androstan-3-one + NADH + H(+) [RHEA:42004] PMID:9931293
  Regulation: Inhibited by 9-cis-, 13-cis- and all-trans-retinoic acids, with the most potent inhibitor being 13-cis-retinoic acid. Weakly inhibited by oleic acid.
  Location: Endoplasmic reticulum membrane; Multi-pass membrane protein; Lumenal side
  Function: Catalyzes the oxidation of cis-isomers of retinol, including 11-cis-, 9-cis-, and 13-cis-retinol in an NAD-dependent manner (PubMed:10588954, PubMed:11675386, PubMed:9115228, PubMed:9931293). Has no activity towards all-trans retinal (By similarity). Plays a significant role in 11-cis retinol oxidation in the retinal pigment epithelium cells (RPE). Also recognizes steroids (androsterone, androstanediol) as its substrates (PubMed:29541409, PubMed:9931293).
  Evidence for the pathway: experimental (PMID:9115228)
Member: Epidermal retinol dehydrogenase 2, gene SDR16C5, UniProt Q8N3Y7, EC 1.1.1.105
  all-trans-retinol--[retinol-binding protein] + NAD(+) = all-trans-retinal--[retinol-binding protein] + NADH + H(+) [RHEA:48488] PMID:18926804
  Location: Endoplasmic reticulum membrane; Multi-pass membrane protein
  Function: Oxidoreductase with strong preference for NAD (PubMed:18926804). Active in both the oxidative and reductive directions (PubMed:18926804). Oxidizes all-trans-retinol in all-trans-retinaldehyde (PubMed:18926804). No activity was detected with 11-cis-retinol or 11-cis-retinaldehyde as substrates with either NAD(+)/NADH or NADP(+)/NADPH (PubMed:18926804).
  Evidence for the pathway: experimental (PMID:18926804)

Pathway: retinol metabolism (cofactor metabolism) in Homo sapiens (Human). (part 2 of 2)
